Inositol phosphate metabolism in Acinetobacter baumannii AB5075
Subsystem of Curated model of A. baumannii AB5075 (BioModels MODEL2406250009), a genome-scale metabolic model of Acinetobacter baumannii AB5075. It holds 2 reactions and 2 genes.
The model assigns no subsystems; reactions are grouped by the KEGG pathway of their KEGG reaction, so a group may be only a fragment of its pathway.

reaction | equation | compartment | EC | gene rule | PMID
MI1PP: Myo-inositol 1-phosphatase | H2O + 1D-myo-Inositol 1-phosphate → Myo-Inositol + Phosphate | cytosol | 3.1.3.25 | ABUW_0380 | -
TPI: Triose-phosphate isomerase | Dihydroxyacetone phosphate ⇌ Glyceraldehyde 3-phosphate | cytosol | 5.3.1.1 | ABUW_3548 | -

Genes: ABUW_0380, ABUW_3548